CcmFH system I cytochrome c biogenesis complex
Organism: Escherichia coli K-12
Complex Portal accession: CPX-3569
Also called: System I holocytochrome c synthetase complex; CcmFH complex; Cytochrome c heme lyase complex

Required for the covalent ligation of heme to a C1XXC2H heme-binding site in an apo-cytochome C. Acts as a Cytochrome C synthetase that accepts heme from the ccmE (P69490) chaperone for attachment to apo-cytochrome c via the formation of a thioether. Thioreduction is mediated by dsbE/ccmG (P0AA86) which appears to bind to this complex.

Gene Ontology: heme binding (GO:0020037); cytochrome complex assembly (GO:0017004); plasma membrane (GO:0005886); holocytochrome-c synthase activity (GO:0004408)

Components:
ccmH (Cytochrome c-type biogenesis protein CcmH, UniProt P0ABM9)
ccmF (Cytochrome c-type biogenesis protein CcmF, UniProt P33927)

Evidence: physical interaction evidence used in manual assertion (ECO:0000353); intact:EBI-7127207
References: PMID 24631867, PMID 19629033